Signaling pathways associated with GH treatment for DOR
The role of growth hormone in assisted reproductive technology for patients with diminished ovarian reserve: from signaling pathways to clinical applications. Peina Han, et al. Front Endocrinol (Lausanne). 2025;16(NA). PMC12043450, F4

Signaling pathways associated with GH treatment for DOR. The figure illustrates the processes of each signaling pathway in granulosa cells, as well as the corresponding functions they exert

Possible Homo sapiens genes, matched automatically to the figure's text: GHR, JAK2, GRB2, MTOR, MAPK1, BAX, SIRT3, NOTCH1, HEY
